Acetyl-CoA acetyltransferase, mitochondrial (ACAT1, UniProt P24752)

Organism: Homo sapiens
EC: 2.3.1.9
Copies in the complex: 4

Function:
Plays a major role in ketone body metabolism.

Reactions catalysed:
2 Acetyl-CoA <=> Acetoacetyl-CoA + Coenzyme A
2 Acetyl-CoA <=> Acetoacetyl-CoA
Acetyl-CoA + Butyryl-CoA => 3-Oxohexanoyl-CoA + Coenzyme A
Acetoacetyl-CoA <=> Acetyl-CoA
Coenzyme A + Acetoacetyl-CoA => 2 Acetyl-CoA
Acetyl-CoA <=> Acetoacetyl-CoA
2 Acetyl-CoA => Acetoacetyl-CoA + Coenzyme A